Candidate Homo sapiens genes, from OCR of the figure and alias matching: ADIPOQ, FABP3, LPL, ACSBG2, ACSL4, SI
Candidate Mus musculus genes, from OCR of the figure and alias matching: Adipoq, Fabp3, Lpl, Acsbg2, Acsl4

Caption: Differentially expressed lncRNA-mRNA interaction network related to PPAR signaling pathway. The interaction network between 150 DE-lncRNAs and 10 DE-mRNAs.
Paper: Differentially Expressed lncRNAs Related to the Development of Abdominal Fat in Gushi Chickens and Their Interaction Regulatory Network. Bin Zhai, et al. Front Genet. 2021;12:802857. PMC8740130, F6
Pathway figure: Differentially Expressed lncRNAs Related to the Development of Abdominal Fat in Gushi Chickens and Their Interaction Regulatory Network
